SIRT3: pathway-derived functional interactions
Reactome functional interaction network. Organism: Homo sapiens.

SIRT3 acts on [activation, catalysis] FOXO3.
SIRT3 acts on [activation] ACSS1, FOXO6.
SIRT3 acts on [catalysis] ACSS2, GLUD1, IDH2, SOD2.